Caption: Working model of diabetes-associated accelerated atherothrombosis. Chronic hyperglycemia leads to increased flux through the hexosamine biosynthesis pathway (HBP) resulting in accumulation of UDP-N-acetylglucosamine (UDP-GlcNAc), a substrate for both O- and N-linked protein glycosylation, as well as increased levels of ER stress. Disruptions in ER homeostasis lead to activation of the unfolded protein response (UPR) and downstream effects including activation of glycogen synthase kinase (GSK)-3. Our results suggest that ER-stress-induced GSK-3 induces proatherogenic processes leading to the accelerated development of atherothrombosis.
Paper: The Role of Glucosamine-Induced ER Stress in Diabetic Atherogenesis. Daniel R. Beriault, et al. Exp Diabetes Res. 2012;2012:187018. PMC3296270, F3
Pathway figure: Working model of diabetes-associated accelerated atherothrombosis
